Pathway figure: Figure flow of all experiments
Paper: Exposure to PM2.5 affects blood lipid levels in asthmatic rats through notch signaling pathway. Tianrong Zhang, et al. Lipids Health Dis. 2019;18:160. PMC6686462, F1
